Curated chemical-gene interactions, Comparative Toxicogenomics Database
Organism: Homo sapiens

Interactions in context:
- Pentachlorophenol inhibits the reaction [[[SULT1A1 protein co-treated with CYP2E1 protein] results in increased susceptibility to the compound] which results in increased mutagenesis of HPRT1 gene] (PMID 25243916)
- [SULT1A1 protein co-treated with CYP2E1 protein] results in increased susceptibility to the compound (PMID 25243916)
- [[SULT1A1 protein co-treated with CYP2E1 protein] results in increased susceptibility to the compound] which results in increased mutagenesis of HPRT1 gene (PMID 25243916)
- [SULT1A1 protein co-treated with PAPSS1 protein] results in increased activity of the compound (PMID 24802129)
- [SULT1B1 protein co-treated with PAPSS1 protein] results in increased activity of the compound (PMID 24802129)
- [SULT1C2 protein co-treated with PAPSS1 protein] results in increased activity of the compound (PMID 24802129)
- [SULT1D1 protein co-treated with PAPSS1 protein] results in increased activity of the compound (PMID 24802129)
- [SULT1E1 protein co-treated with PAPSS1 protein] results in increased activity of the compound (PMID 24802129)
- [SULT2A1 protein co-treated with PAPSS1 protein] results in increased activity of the compound (PMID 24802129)
- [SULT2A2 protein co-treated with PAPSS1 protein] results in increased activity of the compound (PMID 24802129)
- [SULT5A1 protein co-treated with PAPSS1 protein] results in increased activity of the compound (PMID 24802129)
- SULT1A1 protein results in increased activity of the compound (PMID 24802129)
- SULT1A1 protein results in increased susceptibility to the compound (PMID 35395335)
- SULT1E1 protein results in increased activity of the compound (PMID 24802129)

Effects on cell and tissue processes:
- the compound affects cellular metabolic process, in Hep G2 Cells (PMID 33057863)
- the compound results in decreased cellular metabolic process, in Liver, Cell Line, Tumor (PMID 33057863)
- Pentachlorophenol inhibits the reaction [the compound results in decreased cellular metabolic process], in Liver, Cell Line, Tumor (PMID 33057863)
- the compound results in increased micronucleus organization, in Liver, Cell Line, Tumor (PMID 33057863)
- Pentachlorophenol inhibits the reaction [the compound results in increased micronucleus organization], in Liver, Cell Line, Tumor (PMID 33057863)
- [SULT1A1 protein results in increased susceptibility to the compound] which results in increased micronucleus organization, in Hep G2 Cells (PMID 35395335)

Compound: 1-hydroxymethylpyrene (MeSH C065833)
